Organism: Homo sapiens
Source: DIANA-TarBase

Experimentally supported targets (67):
ABHD2, ABI2, ADNP2, AMMECR1, ANKRD40, AP1G1, ARHGAP10, ATP1B1, ATP7A, BRD10, BTN3A3, C6orf120, CDS2, CHAC1, CHD2, DDHD1, DEK, E2F7, ERMP1, ERO1A, FOCAD, FOXK2, GART, GRK3, GTF2E1,
GTF2H1, HECTD1, IPMK, IRF4, ISG20L2, LATS1, LONP1, MARCKS, MEF2C, MGAT5, MORC3, MSN, MYO19, NSDHL, NUFIP2, NUP214, PALS1, PCM1, PDE4B, PDZD8, PKN2, RAB10, RAB8A, RAP2B, RB1CC1,
RBM26, RIPOR1, RPRD1A, SEMA7A, TMPO, TUT7, U2SURP, VASH2, VPS13B, WASL, XRN2, YTHDF3, ZBTB34, ZC3H14, ZEB1, ZNF148, ZNF217

microRNA: hsa-miR-20b-3p
